Caption: A possible functional network of the flavonoid biosynthetic pathway and associated regulated genes in tea plant
Paper: Correction to: Two MYB transcription factors (CsMYB2 and CsMYB26) are involved in flavonoid biosynthesis in tea plant [Camellia sinensis (L.) O. Kuntze]. Wen-Li Wang, et al. BMC Plant Biol. 2019;19:36. PMC6341716, Fig. 13
Pathway figure: A possible functional network of the flavonoid biosynthetic pathway and associated regulated genes in tea plant
